Organism: Escherichia coli O127:H6 (strain E2348/69 / EPEC)

Member: 4-hydroxybenzoate octaprenyltransferase, gene ubiA (E2348C_4355), UniProt B7UPK1, EC 2.5.1.39
  all-trans-octaprenyl diphosphate + 4-hydroxybenzoate = 4-hydroxy-3-(all-trans-octaprenyl)benzoate + diphosphate [RHEA:27782]
  Cofactors: Mg(2+)
  Location: Cell inner membrane; Multi-pass membrane protein
  Function: Catalyzes the prenylation of para-hydroxybenzoate (PHB) with an all-trans polyprenyl group. Mediates the second step in the final reaction sequence of ubiquinone-8 (UQ-8) biosynthesis, which is the condensation of the polyisoprenoid side chain with PHB, generating the first membrane-bound Q intermediate 3-octaprenyl-4-hydroxybenzoate.
  Evidence for the pathway: by sequence model
Member: Chorismate pyruvate-lyase, gene ubiC (E2348C_4354), UniProt B7UPK0, EC 4.1.3.40
  chorismate = 4-hydroxybenzoate + pyruvate [RHEA:16505]
  Location: Cytoplasm
  Evidence for the pathway: by sequence model
Member: Ubiquinone/menaquinone biosynthesis C-methyltransferase UbiE, gene ubiE (E2348C_4147), UniProt B7UNG3, EC 2.1.1.163, 2.1.1.201
  a 2-demethylmenaquinol + S-adenosyl-L-methionine = a menaquinol + S-adenosyl-L-homocysteine + H(+) [RHEA:42640]
  a 2-methoxy-6-(all-trans-polyprenyl)benzene-1,4-diol + S-adenosyl-L-methionine = a 5-methoxy-2-methyl-3-(all-trans-polyprenyl)benzene-1,4-diol + S-adenosyl-L-homocysteine + H(+) [RHEA:28286]
  Evidence for the pathway: by sequence model
Member: Ubiquinone biosynthesis O-methyltransferase, gene ubiG (E2348C_2376), UniProt B7UFP4, EC 2.1.1.222, 2.1.1.64
  a 3-demethylubiquinol + S-adenosyl-L-methionine = a ubiquinol + S-adenosyl-L-homocysteine + H(+) [RHEA:44380]
  a 3-(all-trans-polyprenyl)benzene-1,2-diol + S-adenosyl-L-methionine = a 2-methoxy-6-(all-trans-polyprenyl)phenol + S-adenosyl-L-homocysteine + H(+) [RHEA:31411]
  Evidence for the pathway: by sequence model
Regulator: Probable protein kinase UbiB, gene ubiB (E2348C_4149), UniProt B7UNG5, EC 2.7.-.-
  Location: Cell inner membrane; Multi-pass membrane protein
  Function: Is probably a protein kinase regulator of UbiI activity which is involved in aerobic coenzyme Q (ubiquinone) biosynthesis.

Pathway: ubiquinone biosynthesis (cofactor biosynthesis) in Escherichia coli O127:H6 (strain E2348/69 / EPEC).
